Uranium degradation pathway (EAWAG Biocatalysis/Biodegradation Database)

Uranium Immobilization Map
Uranium (U) is the most common radionuclide contaminant at US Department of Energy facilities (Riley et al., DOE/ER-0547T, 1992). More information on this element can be found at the Web Elements U page. The uranyl ion [U(VI)O2]2+ is a common, soluble form of this element in the environment. Microbes can immobilize uranyl ion in several ways, three of which are shown here.
The mineral uraninite, U (IV)O2, is highly insoluble. Microbes can reduce uranyl ion to hydrated uraninite. The reduction can be carried out by a cytochrome-c3 hydrogenase from Desulfovibrio vulgaris (Lovley et al., 1993) and other organisms, as shown in the left-most pathway branch. Reaction A, in the middle branch, can be carried out by Deinococcus radiodurans R1 in the laboratory with concomitant oxidation of the humic acid analog anthranhydroquinone-2,6-disulfonate (AQDSH2) to its quinone form (Fredrickson et al., 2000). Humic acid, a brown-colored mixture of polymers, found in lignite, peat, and soils, is assumed to be the environmental cofactor.
Uranyl ion can be precipitated as cell-bound hydrogen uranyl phosphate without change in oxidation state of the uranium, as shown in the right-most pathway branch. This reaction is facilitated by acid phosphatase N from Citrobacter sp. N14 (Basnakova et al., 1998).
Organisms known to start this pathway: Citrobacter sp. N14; Deinococcus radiodurans R1; Desulfovibrio vulgaris.

Reactions in order from the starting compound:
1. Uranyl ion + H2 => Uraninite + 2H+; catalysed by cytochrome-c3 hydrogenase (EC 1.12.2.1); reference: Lovley DR, Widman PK, Woodward JC, Phillips EJ. Appl Environ Microbiol (1993) 59(11): 3572-6.
2. Uranyl ion + HPO42- => Hydrogen uranyl phosphate; catalysed by acid phosphatase N (EC 3.1.3.-); reference: Basnakova G, Stephens ER, Thaller MC, Rossolini GM, Macaskie LE. Appl Microbiol Biotechnol (1998) 50(2): 266-72.
3. Uranyl ion + AQDSH2 => Uraninite + AQDS + 2H+; catalysed by no enzyme named; reference: Fredrickson JK, Kostandarithes HM, Li SW, Plymale AE, Daly MJ. Appl Environ Microbiol (2000) 66(5): 2006-11.

Text map:
          U(VI)O22+             U(VI)O22+            U(VI)O22+
    Desulfovibrio vulgaris    Deinococcus      Citrobacter sp. N14
                             radiodurans R1

             |                    |                    |  phosphate
             |                    |                    | /
             |                    |                    |/
             | cytochrome-c3      | A                  | acid phosphatase N
             | hydrogenase        |                    |
             |                    |                    |
             |                    |                    |
             |                    |                    |
             v                    v                    v

          U(IV)O2              U(IV)O2             U(VI)O2HPO4